ADP-L-glycero-beta-D-manno-heptose biosynthesis in Photorhabdus laumondii subsp. laumondii (strain DSM 15139 / CIP 105565 / TT01) (Photorhabdus luminescens subsp. laumondii)

Class: Nucleotide-sugar biosynthesis

Sub-pathway: ADP-L-glycero-beta-D-manno-heptose from D-glycero-beta-D-manno-heptose 7-phosphate
Step 1 of 4: Bifunctional protein HldE, gene hldE (plu3968), UniProt Q7N0C3, EC 2.7.1.167, 2.7.7.70
  D-glycero-beta-D-manno-heptose 7-phosphate + ATP = D-glycero-beta-D-manno-heptose 1,7-bisphosphate + ADP + H(+) [RHEA:27473]
  D-glycero-beta-D-manno-heptose 1-phosphate + ATP + H(+) = ADP-D-glycero-beta-D-manno-heptose + diphosphate [RHEA:27465]
  Evidence for the pathway: by sequence model
Step 2 of 4: D-glycero-beta-D-manno-heptose-1,7-bisphosphate 7-phosphatase, gene gmhB1 (plu0698), UniProt Q7N8M1, EC 3.1.3.82
  D-glycero-beta-D-manno-heptose 1,7-bisphosphate + H2O = D-glycero-beta-D-manno-heptose 1-phosphate + phosphate [RHEA:28518]
  Location: Cytoplasm
Step 3 of 4: Bifunctional protein HldE, gene hldE (plu3968), UniProt Q7N0C3, EC 2.7.1.167, 2.7.7.70
  D-glycero-beta-D-manno-heptose 7-phosphate + ATP = D-glycero-beta-D-manno-heptose 1,7-bisphosphate + ADP + H(+) [RHEA:27473]
  D-glycero-beta-D-manno-heptose 1-phosphate + ATP + H(+) = ADP-D-glycero-beta-D-manno-heptose + diphosphate [RHEA:27465]
  Evidence for the pathway: by sequence model
Step 4 of 4: ADP-L-glycero-D-manno-heptose-6-epimerase, gene hldD (plu4847), UniProt Q7MY46, EC 5.1.3.20
  ADP-D-glycero-beta-D-manno-heptose = ADP-L-glycero-beta-D-manno-heptose [RHEA:17577]
  Cofactors: NADP(+)
  Evidence for the pathway: by sequence model
